Organism: Homo sapiens
Type: enzyme
EC: 2.7.4.14, 2.7.4.6
Location: Mitochondrion
General function: Involved in thymidylate kinase activity
Specific function: May participate in dUTP and dCTP synthesis in mitochondria. Is able to phosphorylate dUMP, dCMP, CMP, UMP and monophosphates of the pyrimidine nucleoside analogs ddC, dFdC, araC, BVDU and FdUrd with ATP as phosphate donor. Efficacy is highest for dUMP followed by dCMP; CMP and UMP are poor substrates. May be involved in mtDNA depletion caused by long term treatment with ddC or other pyrimidine analogs.
Domains: Thymidylate_kin (PF02223)

Reactions:
reaction R00158 (experimental data)
reaction R00512 (experimental data)
reaction R01665 (experimental data)

Associated metabolites:
Uridine 5'-diphosphate; Uridine 5'-monophosphate; CDP; Cytidine monophosphate; dCDP; dCMP; Ergocalciferol; Adenosine triphosphate; ADP

Pathways:
Beta Ureidopropionase Deficiency (SMP00172); Dihydropyrimidinase Deficiency (SMP00178); MNGIE (Mitochondrial Neurogastrointestinal Encephalopathy) (SMP00202); Pyrimidine metabolism (map00240); Pyrimidine metabolism (map00240); UMP Synthase Deficiency (Orotic Aciduria) (SMP00219)

Gene Ontology:
Biological process: cellular response to lipopolysaccharide; pyrimidine nucleotide biosynthetic process
Cellular component: mitochondrion; nucleus
Function: transferase activity, transferring phosphorus-containing groups; binding; catalytic activity; phosphotransferase activity, phosphate group as acceptor; transferase activity; thymidylate kinase activity; nucleoside binding; purine nucleoside binding; adenyl nucleotide binding; adenyl ribonucleotide binding; atp binding
Molecular function: UMP kinase activity; cytidylate kinase activity; ATP binding
Process: nitrogen compound metabolic process; nucleobase, nucleoside, nucleotide and nucleic acid metabolic process; cellular nitrogen compound metabolic process; nucleoside phosphate metabolic process; metabolic process; dtdp biosynthetic process; pyrimidine deoxyribonucleoside diphosphate biosynthetic process; pyrimidine nucleoside diphosphate biosynthetic process; pyrimidine nucleotide biosynthetic process; pyrimidine nucleotide metabolic process; nucleobase, nucleoside and nucleotide metabolic process; nucleotide metabolic process

References:
PMID 14702039, PMID 15489334, PMID 17999954

Protein: UMP-CMP kinase 2, mitochondrial (gene CMPK2, UniProt Q5EBM0, HMDBP07409, locus 2p25.2)